FLOT1: pathway-derived functional interactions
Reactome functional interaction network. Organism: Homo sapiens.

- FLOT1 is functionally linked, without direction, to [same complex] FLOT2.
- FLOT1 is functionally linked, without direction, to [same reaction] PDCD6IP, SDCBP.